MRS1523
Type: synthetic organic

Targets:
A1 receptor [ADORA1] (antagonist, selective; pKi 5.0; human)
A1 receptor [Adora1] (antagonist, selective; pKi 4.8; rat)
A2A receptor [Adora2a] (antagonist, selective; pKi 5.7; rat)
A2A receptor [ADORA2A] (antagonist, selective; pKi 5.4; human)
A2B receptor [ADORA2B] (antagonist, selective; pKi 5.0; human)
A2B receptor [Adora2b] (antagonist, selective; pKi 5.0; mouse)
A3 receptor [ADORA3] (antagonist, selective; pKi 7.7; human; PMID 9703464)
A3 receptor [Adora3] (antagonist, selective; pKi 6.1; mouse)
A3 receptor [Adora3] (antagonist, selective; pKi 7.0; rat)